Type: protein
Organism: Homo sapiens

Curated causal relations that act on it:
- Urotensin II (small molecule) up-regulates the activity of [this protein] by chemical activation.
  Evidence (PMID 31160049; Homo sapiens, HEK-293A cell; Ligand-GPCR dataset): Here we systematically quantified ligand-induced interactions between 148 GPCRs and all 11 unique G alpha subunit C-termini. For each receptor, we probed chimeric G alpha subunit activation via a transforming growth factor-alpha (TGF alpha) shedding response in HEK293 cells lacking endogenous Gq/11- and G12/13- signaling.   We defined positive coupling if any member of the subfamily scored LogRAi ≥ -1 and negative coupling if all of the members scored LogRAi < -1 (Figure 3A-B). ROC analysis gives AUC = 0.78 (Figure S4A) when considering high-confidence known coupling data and suggested a threshold of LogRAi ≥ -1.0 for defining true couplings.   The score associated to this interaction has a LogRAi ≥ -1.0.

Regulated entity: UTS2R
Identifier: Q9UKP6
Protein name: Urotensin-2 receptor